Nfkbiz mouse PMID:26460049
GO-CAM causal activity model. Organism: Mus musculus.
Gene products: Nfkbiz

Activities:
1. activity of Nfkbiz [mutant phenotype: PMID 26460049]
   part of: inflammatory response [PMID 26460049]

2. activity of Nfkbiz [mutant phenotype: PMID 26460049]
   part of: skin development [PMID 26460049]

3. activity of Nfkbiz [mutant phenotype: PMID 26460049]
   part of: keratinocyte proliferation [PMID 26460049]

4. activity of Nfkbiz [mutant phenotype: PMID 26460049]
   part of: keratinocyte differentiation [PMID 26460049]

5. activity of Nfkbiz [mutant phenotype: PMID 26460049]
   part of: gene expression [PMID 26460049]

6. activity of Nfkbiz [mutant phenotype: PMID 26460049]
   part of: cellular response to cytokine stimulus [PMID 26460049]